A compound

Properties
* Formula: C27H30O13
* Exact mass: 562.1686
* Mol weight: 562.52

Reactions
* UDP-glucose + Flavonol 3-O-beta-D-glucoside <=> UDP + this compound (R07339, EC 2.4.1.239)
* UDP-glucose + this compound <=> UDP + Flavonol 3-O-beta-D-glucosyl-(1->2)-beta-D-glucosyl-(1->2)-beta-D-glucoside (R07340, EC 2.4.1.240)

Classification
* Glycosides > O-glycosides > Flavonoid glycosides > Flavones and flavonols

This compound is Flavonol 3-O-beta-D-glucosyl-(1->2)-beta-D-glucoside.
KEGG compound C15581

Comment
* Generic compound in reaction hierarchy

Cross-references
* PubChem: 17396573
* NIKKAJI: J2.795.024H
